Network Pharmacology-Based and Experimental Identification of the Effects of Paeoniflorin on Major Depressive Disorder
Network Pharmacology-Based and Experimental Identification of the Effects of Paeoniflorin on Major Depressive Disorder. Sha Zhang, et al. Front Pharmacol. 2021;12:793012. PMC8847686, F10

The p38MAPK/NF-κB signaling pathway.

Text mining of the figure suggests these Homo sapiens genes: TAB1, TRAF2, TRADD, DAXX
Text mining of the figure suggests these Mus musculus genes: Tab1, Traf2, Tradd, Daxx, Rip
